RECQL4 (RecQ protein-like 4)
Signalling relations curated in SPIKE. Organism: Homo sapiens.

- Member of: RecQ-like helicases (family); RECQ4-MCM (complex)
- Upstream: TP53 inhibits (-) RECQL4 by transcription regulation. By elevation of HDAC1 levels in the RECQL4 promoter [Sengupta 2005, PMID 15674334]
- Upstream: EP300 inhibits (-) RECQL4 by acetylation. the acetylation of RECQL4 by p300 in vivo leads to a significant shift of a proportion of RECQL4 protein from the nucleus to the cytoplasm. [Dietschy 2009, PMID 19299466]
- Downstream: RECQL4 activates (+) APEX1 by mrna stability [Schurman 2009, PMID 19567405]
- Downstream: RECQL4 activates (+) POLB [Schurman 2009, PMID 19567405]
- Downstream: RECQL4 activates (+) FEN1 by physical interaction [Schurman 2009, PMID 19567405]
- Interacts with: PARP1 [PMID 16949575]; UBR2 (IP) [PMID 20096650]; PRSS23 (IP) [PMID 16169070]; UBR1 (IP) [PMID 20096650]